Relations of Homo sapiens MMUT in Recon X, through Pathway Commons
Pathway Commons derived these pairs by rule from the database's reactions. Any PMIDs belong to those reactions, and may not test the pair.

MMUT catalyses a step that follows the step catalysed by DLD [PMID 1542694, 8990001]; DLST [PMID 1542694, 8990001]; ENTPD1 [PMID 7592562, 8990001]; ENTPD3 [PMID 7592562, 8990001]; ENTPD8 [PMID 7592562, 8990001]; MCEE [PMID 1346616, 1670635, 1970180, 1977311, 2567699, 7909321 and 13 more]; OGDH [PMID 1542694, 8990001]; OXCT1 [PMID 8990001, 10964512, 11756565]; OXCT2 [PMID 8990001, 10964512, 11756565]; PDHX [PMID 1542694, 8990001]; SCD [PMID 8076640, 8990001, 9620315]; SCD5 [PMID 8076640, 8990001, 9620315]; SUCLA2 [PMID 8990001, 9765291]; SUCLG1 [PMID 8990001, 9765291]; SUCLG2 [PMID 8990001, 9765291].
MMUT catalyses a step that precedes the step catalysed by ALAS1 [PMID 1346616, 1939222, 2095458, 2263504, 2567699, 8990001 and 7 more]; ALAS2 [PMID 1346616, 1939222, 2095458, 2263504, 2567699, 8990001 and 7 more]; ENTPD1 [PMID 7592562, 8990001]; ENTPD3 [PMID 7592562, 8990001]; ENTPD8 [PMID 7592562, 8990001]; GCAT [PMID 2263504, 8990001]; MCEE [PMID 8990001, 11481338]; OXCT1 [PMID 1346616, 2567699, 6016620, 8751852, 8990001, 10964512 and 7 more]; OXCT2 [PMID 1346616, 2567699, 8751852, 8990001, 10964512, 11756565 and 6 more]; SCD [PMID 8076640, 8990001, 9620315]; SCD5 [PMID 8076640, 8990001, 9620315]; SUCLA2 [PMID 2567699, 8990001, 9765290, 9765291, 10727444, 12438653 and 9 more]; SUCLG1 [PMID 2567699, 8990001, 9765290, 9765291, 10727444, 12438653 and 10 more]; SUCLG2 [PMID 2567699, 8990001, 9765290, 9765291, 10727444, 12438653 and 9 more].
MMUT controls consumption of (R)-methylmalonyl-CoA(5-) [PMID 1346616, 8990001]; succinyl-CoA(5-) [PMID 8990001].
MMUT controls production of (R)-methylmalonyl-CoA(5-) [PMID 8990001]; succinyl-CoA(5-) [PMID 1346616, 2567699, 8990001, 12438653, 15523652, 16281286 and 3 more].